Dual specificity mitogen-activated protein kinase kinase 4 (gene MAP2K4, UniProt P45985, HMDBP01366, locus 17p11.2); also called JNK-activating kinase 1, JNKK, MAP kinase kinase 4, MAPK/ERK kinase 4, MAPKK 4, MEK 4, SAPK/ERK kinase 1, SEK1, c-Jun N-terminal kinase kinase 1

Organism: Homo sapiens
Type: enzyme
EC: 2.7.12.2
General function: Involved in protein kinase activity
Specific function: Dual specificity kinase that activates the JUN kinases MAPK8 (JNK1) and MAPK9 (JNK2) as well as MAPK14 (p38) but not MAPK1 (ERK2) or MAPK3 (ERK1)
Domains: Pkinase (PF00069)

Associated metabolites:
Adenosine triphosphate; ADP

Pathways:
Fc Epsilon Receptor I Signaling in Mast Cells (SMP00358)

Gene Ontology:
Function: catalytic activity; protein serine/threonine kinase activity; protein kinase activity; adenyl ribonucleotide binding; nucleoside binding; kinase activity; purine nucleoside binding; transferase activity, transferring phosphorus-containing groups; transferase activity; adenyl nucleotide binding; atp binding; binding
Process: phosphorylation; metabolic process; protein amino acid phosphorylation; phosphate metabolic process; phosphorus metabolic process; cellular metabolic process

References:
PMID 14702039, PMID 15489334, PMID 18669648, PMID 19369195, PMID 19413330, PMID 16625196, PMID 17344846, PMID 7839144, PMID 7716521, PMID 9622070, PMID 11104681, PMID 11090355